Olfr222 (MGI:MGI:3030056)
GO-CAM causal activity model. Organism: Mus musculus.

Annotated activities:
- Or2b11 acts causally upstream of or within G protein-coupled receptor signaling pathway [PMID 14611657]
- Or2b11 acts causally upstream of or within sensory perception of smell [PMID 14611657]
- Or2b11 has olfactory receptor activity [PMID 14611657]
Other statements:
- Or2b11 (located in membrane) [PMID 14611657]